Caption: Metabolic pathways involved in production of the fusel alcohols 2-phenylethanol and p-hydroxyphenylethanol and their relation to coumaric acid production in S. cerevisiae. The 2-oxo acids phenylpyruvate and p-hydroxyphenylpyruvate can be decarboxylated into the fusel aldehydes phenylacetaldehyde or p-hydroxyphenylacetaldehyde, by 2-oxo acid decarboxylases (Pdc1, Pdc5, Pdc6, Aro10) (in red), or be transaminated into l-phenylalanine or l-tyrosine (in green), respectively. These two aromatic amino acids can both serve as substrate in the phenylpropanoid pathway (indicated with dotted arrows), for cinnamic acid and coumaric acid biosynthesis. The 2-oxo acid decarboxylases (Pdc1, Pdc5, Pdc6, Aro10) are also responsible for the decarboxylation of pyruvate into acetaldehyde, a step essential for cytosolic acetyl-CoA biosynthesis. E4P erythose-4-phosphate, PEP phosphoenolpyruvate, DAHP 3-deoxy-D-arabino-heptulosonate-7-phosphate, CHOR chorismate, PPA prephenate, PPY phenylpyruvate, PHE l-phenylalanine, PAC phenylacetaldehyde, 2 PE 2-phenylethanol, pOHPPY p-hydroxyphenylpyruvate, TYR l-tyrosine, pOHPAC p-hydroxyphenylacetaldehyde, pOH2PE p-hydroxyphenylethanol, PYR pyruvate, ACH acetaldehyde, ACE acetate, ETOH ethanol, ACCOA acetyl-CoA.
Paper: Elimination of aromatic fusel alcohols as by-products of Saccharomyces cerevisiae strains engineered for phenylpropanoid production by 2-oxo-acid decarboxylase replacement. Else-Jasmijn Hassing, et al. Metab Eng Commun. 2021 Dec;13:e00183. PMC8450241, F1
Pathway figure: Elimination of aromatic fusel alcohols as by-products of Saccharomyces cerevisiae strains engineered for phenylpropanoid production by 2-oxo-acid decarboxylase replacement
